MNXR118406: reaction in the MetaNetX namespace

Reaction: S-adenosyl-L-homocysteine (MNXM1102167) + 7,3',4',5'-O-tetramethylmyricetin (MNXM24999) = 3',4',5'-O-trimethylmyricetin (MNXM114344) + S-adenosyl-L-methionine (MNXM1363767)
Mass and charge balanced.
EC numbers: 2.1.1

The same reaction in each source database:
- MetaCyc RXN-13916: S-adenosyl-L-methionine + 3',4',5'-trimethylmyricetin => 7,3',4',5'-tetramethylmyricetin + S-adenosyl-L-homocysteine + H+
- Rhea 74739: 3',4',5'-O-trimethylmyricetin + S-adenosyl-L-methionine = 7,3',4',5'-O-tetramethylmyricetin + S-adenosyl-L-homocysteine
- ModelSEED rxn44176: S-Adenosyl-L-methionine + 3',4',5'-trimethylmyricetin = S-Adenosyl-homocysteine + 7,3',4',5'-tetramethylmyricetin
